Candidate Homo sapiens genes, from OCR of the figure and alias matching: ATIC, UMPS, TKT
Candidate Mus musculus genes, from OCR of the figure and alias matching: Atic, Umps, Tkt

Caption: Integrated “omic” analysis reveals global metabolic changes. Kyoto Encyclopedia of Genes and Genomes “search&color pathway” analysis for phosphoproteins and metabolites overlaid on the human metabolic reference map (hsa01100). Phosphoproteomic data from one biological replicate of the SU-DHL-1 were used, whereas metabolomic data from 4 averaged biological replicates of SU-DHL-1 cells were used. Metabolites that changed (Student t test, P < .05) in response to CEP treatment were used. Green and red represent decrease and increase, respectively. Lines represent phosphoprotein and dots represent metabolites. Blue shading over glycolysis, TCA cycle, and nucleotide metabolism serve to highlight pathways that are highly represented.
Paper: Integrated phosphoproteomic and metabolomic profiling reveals NPM-ALK–mediated phosphorylation of PKM2 and metabolic reprogramming in anaplastic large cell lymphoma. Scott R. P. McDonnell, et al. Blood. 2013 Aug 8;122(6):958-968. PMC3739039, F3
Pathway figure: Integrated “omic” analysis reveals global metabolic changes
